Organism: Streptococcus sanguinis (strain SK36)

Sub-pathway: chorismate from D-erythrose 4-phosphate and phosphoenolpyruvate
Step 2 of 7: 3-dehydroquinate synthase, gene aroB (SSA_1468), UniProt A3CNV7, EC 4.2.3.4
  7-phospho-2-dehydro-3-deoxy-D-arabino-heptonate = 3-dehydroquinate + phosphate [RHEA:21968]
  Cofactors: Co(2+), Zn(2+), NAD(+)
  Location: Cytoplasm
  Function: Catalyzes the conversion of 3-deoxy-D-arabino-heptulosonate 7-phosphate (DAHP) to dehydroquinate (DHQ).
  Evidence for the pathway: by sequence model
Step 3 of 7: 3-dehydroquinate dehydratase, gene aroD (SSA_1470), UniProt A3CNV9, EC 4.2.1.10
  3-dehydroquinate = 3-dehydroshikimate + H2O [RHEA:21096]
  Evidence for the pathway: by sequence model
Step 4 of 7: Shikimate dehydrogenase (NADP(+)), gene aroE (SSA_1469), UniProt A3CNV8, EC 1.1.1.25
  shikimate + NADP(+) = 3-dehydroshikimate + NADPH + H(+) [RHEA:17737]
  Function: Involved in the biosynthesis of the chorismate, which leads to the biosynthesis of aromatic amino acids. Catalyzes the reversible NADPH linked reduction of 3-dehydroshikimate (DHSA) to yield shikimate (SA).
  Evidence for the pathway: by sequence model
Step 6 of 7: 3-phosphoshikimate 1-carboxyvinyltransferase, gene aroA (SSA_1464), UniProt A3CNV3, EC 2.5.1.19
  3-phosphoshikimate + phosphoenolpyruvate => 5-O-(1-carboxyvinyl)-3-phosphoshikimate + phosphate [RHEA:21256]
  Location: Cytoplasm
  Function: Catalyzes the transfer of the enolpyruvyl moiety of phosphoenolpyruvate (PEP) to the 5-hydroxyl of shikimate-3-phosphate (S3P) to produce enolpyruvyl shikimate-3-phosphate and inorganic phosphate.
  Evidence for the pathway: by sequence model
Step 7 of 7: Chorismate synthase, gene aroC (SSA_1467), UniProt A3CNV6, EC 4.2.3.5
  5-O-(1-carboxyvinyl)-3-phosphoshikimate = chorismate + phosphate [RHEA:21020]
  Cofactors: FMNH2
  Function: Catalyzes the anti-1,4-elimination of the C-3 phosphate and the C-6 proR hydrogen from 5-enolpyruvylshikimate-3-phosphate (EPSP) to yield chorismate, which is the branch point compound that serves as the starting substrate for the three terminal pathways of aromatic amino acid biosynthesis. This reaction introduces a second double bond into the aromatic ring system.
  Evidence for the pathway: by sequence model

Pathway: chorismate biosynthesis (metabolic intermediate biosynthesis) in Streptococcus sanguinis (strain SK36).
